EC 1.14.14.101: dihydrochelirubine 12-monooxygenase

Other names: dihydrochelirubine 12-hydroxylase
Class: Oxidoreductases (EC 1.-.-.-) > Acting on paired donors, with incorporation or reduction of molecular oxygen. The oxygen incorporated need not be derived from O2 (EC 1.14.-.-) > With reduced flavin or flavoprotein as one donor, and incorporation of one atom of oxygen (EC 1.14.14.-)
Reaction catalysed:
- dihydrochelirubine + reduced [NADPH--hemoprotein reductase] + O2 = 12-hydroxydihydrochelirubine + oxidized [NADPH--hemoprotein reductase] + H2O + H(+)
Rhea reactions: dihydrochelirubine + reduced [NADPH--hemoprotein reductase] + O2 = 12-hydroxydihydrochelirubine + oxidized [NADPH--hemoprotein reductase] + H2O + H(+) (RHEA:10156)
Comments:
- A cytochrome P450 (heme-thiolate) protein from the plant Thalictrum bulgaricum.
- Formerly EC 1.14.13.57.
